A KEGG ortholog group

[Pathways]
  ABC transporters (map02010)

[Functional classification]
  KEGG Orthology (KO) > Brite Hierarchies > Protein families: signaling and cellular processes > Transporters
  Enzymes > 7. Translocases > 7.2  Catalysing the translocation of inorganic cations > 7.2.2  Linked to the hydrolysis of a nucleoside triphosphate > 7.2.2.17  ABC-type ferric enterobactin transporter
  Transporters > ABC transporters, prokaryotic type > Metallic cation, iron-siderophore and vitamin B12 transporters > Iron-siderophore transporter

This ortholog is iron-siderophore transport system ATP-binding protein.
KEGG ortholog K23188
Symbol: fepC, fagC, cchE, desF
EC: 7.2.2.17, 7.2.2.-

[Genes in model organisms]
  Escherichia coli K-12 MG1655: fepC
  Pseudomonas aeruginosa PAO1: fepC

[Cross-references]
  COG: COG1120
  GO: 0015624
  TC: 3.A.1.14

[References]
  Shea CM and McIntosh MA. Nucleotide sequence and genetic organization of the ferric enterobactin transport system: homology to other periplasmic binding protein-dependent systems in Escherichia coli. Mol Microbiol 5:1415-28 (1991) PMID:1838574
  Billington SJ et al. Identification and role in virulence of putative iron acquisition genes from Corynebacterium pseudotuberculosis. FEMS Microbiol Lett 208:41-5 (2002) doi:10.1111/j.1574-6968.2002.tb11058.x
  Barona-Gomez F et al. Multiple biosynthetic and uptake systems mediate siderophore-dependent iron acquisition in Streptomyces coelicolor A3(2) and Streptomyces ambofaciens ATCC 23877. Microbiology 152:3355-66 (2006) doi:10.1099/mic.0.29161-0
  Getsin I et al. Comparative genomics of transport proteins in developmental bacteria: Myxococcus xanthus and Streptomyces coelicolor. BMC Microbiol 13:279 (2013) doi:10.1186/1471-2180-13-279
